Organism: Escherichia coli K-12 MG1655
Source: EcoCyc 27.1

Reaction steps:
1. L-glutamate + pyruvate <=> 2-oxoglutarate + L-alanine (EC 2.6.1.2)
   enzyme: glutamate—pyruvate aminotransferase, encoded by alaB; evidence: experimental, PMID 2890623
   enzyme: glutamate—pyruvate aminotransferase, encoded by alaC (b2379); Km pyruvate 940 µM; evidence: experimental, PMID 20729367
   enzyme: glutamate—pyruvate aminotransferase, encoded by alaA (b2290); Km pyruvate 550 µM, L-alanine 4900 µM; evidence: experimental, PMID 20729367

Genes (3): alaB, alaC, alaA

This is the pathway L-alanine biosynthesis II

Identifier: ALANINE-SYN2-PWY
Pathway class: Alanine Biosynthesis
Part of: superpathway of L-alanine biosynthesis
Evidence: experimental
References: PMID 2890623, 20729367

Summary:
Alanine is an essential component of protein (as L-alanine) and peptidoglycan (as a roughly 3:1 mix of D- and L-alanine). Only about a tenth of total alanine synthesized is incorporated into peptidoglycan.

At least three pathways (L-alanine biosynthesis I, L-alanine biosynthesis II, and L-alanine biosynthesis III) contribute to the synthesis of alanine. The evidence for alanine biosynthesis II initially came from cell extract studies and the isolation of the alaB gene during a screen for genes able to complement an alaA mutant [PMID 2890623]. Recently, the two major glutamate-pyruvate aminotransferases AlaA and AlaC were identified. AlaA and AlaC together account for 90% of glutamic-pyruvic transaminase (GPT) activity in the cell, while additional minor GPTs, possibly including AlaB, provide the remaining activity [PMID 20729367].
